Left side:
- N(alpha)-acetyl-L-methionyl-L-alanyl-L-serine [N-acetyl-L-methionyl-L-alanyl-L-serinate]: CHEBI:233104; formula C13H22N3O6S, charge -1; SMILES CSCC[C@H](NC(C)=O)C(=O)N[C@@H](C)C(=O)N[C@@H](CO)C(=O)[O-]
- H2O [water]: CHEBI:15377; formula H2O, charge 0; SMILES O
Right side:
- L-alanyl-L-serine [Ala-Ser zwitterion]: CHEBI:233101; formula C6H12N2O4, charge 0; SMILES C[C@H]([NH3+])C(=O)N[C@@H](CO)C(=O)[O-]
- N-acetyl-L-methionine [N-acetyl-L-methionine(1−)]: CHEBI:71670; formula C7H12NO3S, charge -1; SMILES CSCC[C@H](NC(C)=O)C(=O)[O-]
Reaction SMILES (left to right): CSCC[C@H](NC(C)=O)C(=O)N[C@@H](C)C(=O)N[C@@H](CO)C(=O)[O-].[H]O[H]>>C[C@H]([NH3+])C(=O)N[C@@H](CO)C(=O)[O-].CSCC[C@H](NC(C)=O)C(=O)[O-]
Status: approved, chemically balanced.

Enzymes curated in Swiss-Prot (6 proteins, 6 organisms):
- Rattus norvegicus (Rat): Apeh, Acylamino-acid-releasing enzyme (P13676; physiological direction left-to-right; experimental; PMID:15938642)
- Bos taurus (Bovine): APEH, Acylamino-acid-releasing enzyme (P80227; physiological direction left-to-right; by similarity)
- Homo sapiens (Human): APEH, Acylamino-acid-releasing enzyme (P13798; physiological direction left-to-right; by similarity)
- Mus musculus (Mouse): Apeh, Acylamino-acid-releasing enzyme (Q8R146; physiological direction left-to-right; by similarity)
- Oryctolagus cuniculus (Rabbit): APEH, Acylamino-acid-releasing enzyme (P25154; physiological direction left-to-right; by similarity)
- Sus scrofa (Pig): APEH, Acylamino-acid-releasing enzyme (P19205; physiological direction left-to-right; by similarity)

Literature: PMID:15938642

These participants make up RHEA:83503: N(alpha)-acetyl-L-methionyl-L-alanyl-L-serine + H2O = L-alanyl-L-serine + N-acetyl-L-methionine
